Isopentenyl diphosphate biosynthesis via DXP pathway in Burkholderia pseudomallei (strain K96243)

Class: Isoprenoid biosynthesis

Sub-pathway: isopentenyl diphosphate from 1-deoxy-D-xylulose 5-phosphate
Step 1 of 6: 1-deoxy-D-xylulose 5-phosphate reductoisomerase, gene dxr (BPSL2153), UniProt Q63T18, EC 1.1.1.267
  1-deoxy-D-xylulose 5-phosphate + NADPH + H(+) => 2-C-methyl-D-erythritol 4-phosphate + NADP(+) [RHEA:13717]
  Cofactors: Mg(2+), Mn(2+)
  Function: Catalyzes the NADPH-dependent rearrangement and reduction of 1-deoxy-D-xylulose-5-phosphate (DXP) to 2-C-methyl-D-erythritol 4-phosphate (MEP).
  Evidence for the pathway: by sequence model
Step 2 of 6: 2-C-methyl-D-erythritol 4-phosphate cytidylyltransferase, gene ispD (BPSL2099), UniProt Q63T70, EC 2.7.7.60
  2-C-methyl-D-erythritol 4-phosphate + CTP + H(+) = 4-CDP-2-C-methyl-D-erythritol + diphosphate [RHEA:13429]
  Function: Catalyzes the formation of 4-diphosphocytidyl-2-C-methyl-D-erythritol from CTP and 2-C-methyl-D-erythritol 4-phosphate (MEP).
  Evidence for the pathway: by sequence model
Step 3 of 6: 4-diphosphocytidyl-2-C-methyl-D-erythritol kinase, gene ispE (BPSL0523), UniProt Q63XL7, EC 2.7.1.148
  4-CDP-2-C-methyl-D-erythritol + ATP = 4-CDP-2-C-methyl-D-erythritol 2-phosphate + ADP + H(+) [RHEA:18437]
  Evidence for the pathway: by sequence model
Step 4 of 6: 2-C-methyl-D-erythritol 2,4-cyclodiphosphate synthase, gene ispF (BPSL2098), UniProt Q63T71, EC 4.6.1.12
  4-CDP-2-C-methyl-D-erythritol 2-phosphate = 2-C-methyl-D-erythritol 2,4-cyclic diphosphate + CMP [RHEA:23864]
  Cofactors: a divalent metal cation
  Evidence for the pathway: by sequence model
Step 5 of 6: 4-hydroxy-3-methylbut-2-en-1-yl diphosphate synthase (flavodoxin), gene ispG (BPSL1513), UniProt Q63UT3, EC 1.17.7.3
  (2E)-4-hydroxy-3-methylbut-2-enyl diphosphate + oxidized [flavodoxin] + H2O + 2 H(+) = 2-C-methyl-D-erythritol 2,4-cyclic diphosphate + reduced [flavodoxin] [RHEA:43604]
  Cofactors: [4Fe-4S] cluster
  Evidence for the pathway: by sequence model
Step 6 of 6: 4-hydroxy-3-methylbut-2-enyl diphosphate reductase 1, gene ispH1 (BPSL0919), UniProt Q63WH0, EC 1.17.7.4
  isopentenyl diphosphate + 2 oxidized [2Fe-2S]-[ferredoxin] + H2O = (2E)-4-hydroxy-3-methylbut-2-enyl diphosphate + 2 reduced [2Fe-2S]-[ferredoxin] + 2 H(+) [RHEA:24488]
  dimethylallyl diphosphate + 2 oxidized [2Fe-2S]-[ferredoxin] + H2O = (2E)-4-hydroxy-3-methylbut-2-enyl diphosphate + 2 reduced [2Fe-2S]-[ferredoxin] + 2 H(+) [RHEA:24825]
  Cofactors: [4Fe-4S] cluster
  Function: Catalyzes the conversion of 1-hydroxy-2-methyl-2-(E)-butenyl 4-diphosphate (HMBPP) into a mixture of isopentenyl diphosphate (IPP) and dimethylallyl diphosphate (DMAPP). Acts in the terminal step of the DOXP/MEP pathway for isoprenoid precursor biosynthesis.
  Evidence for the pathway: by sequence model
Step 6 of 6: 4-hydroxy-3-methylbut-2-enyl diphosphate reductase 2, gene ispH2 (BPSS2168), UniProt P0DMK8, EC 1.17.7.4
  isopentenyl diphosphate + 2 oxidized [2Fe-2S]-[ferredoxin] + H2O = (2E)-4-hydroxy-3-methylbut-2-enyl diphosphate + 2 reduced [2Fe-2S]-[ferredoxin] + 2 H(+) [RHEA:24488]
  dimethylallyl diphosphate + 2 oxidized [2Fe-2S]-[ferredoxin] + H2O = (2E)-4-hydroxy-3-methylbut-2-enyl diphosphate + 2 reduced [2Fe-2S]-[ferredoxin] + 2 H(+) [RHEA:24825]
  Cofactors: [4Fe-4S] cluster
  Function: Catalyzes the conversion of 1-hydroxy-2-methyl-2-(E)-butenyl 4-diphosphate (HMBPP) into a mixture of isopentenyl diphosphate (IPP) and dimethylallyl diphosphate (DMAPP). Acts in the terminal step of the DOXP/MEP pathway for isoprenoid precursor biosynthesis.
  Evidence for the pathway: by sequence model
